Pathway figure: Dysregulation of the Transforming Growth Factor B Pathway in Induced Pluripotent Stem Cells Generated from Patients with Diamond Blackfan Anemia
Paper: Dysregulation of the Transforming Growth Factor β Pathway in Induced Pluripotent Stem Cells Generated from Patients with Diamond Blackfan Anemia. Jingping Ge, et al. PLoS One. 2015;10(8):e0134878. PMC4530889, F7
Candidate Homo sapiens genes, from OCR of the figure and alias matching: TGFBR1, SMAD2, SMAD3, SMAD4
Candidate Mus musculus genes, from OCR of the figure and alias matching: Tgfbr2, Tgfbr1, Smad2, Smad3, Smad4

Caption: Ribosomal haploinsufficiency may lead to an increasing expression of TGFβ downstream targets through non-canonical JNK signaling. We also identified an increased proteolytic turnover of SMAD4 in the DBA iPSCs. The activation of TGFβ signaling contributes to the reduced differentiation of erythroid cells, and the decrease of SMAD4 could be the major factor permitting DBA iPSCs to proliferate.
